Regulated entity: PRMT5
Type: protein
Organism: Homo sapiens
Identifier: O14744
Protein name: Protein arginine N-methyltransferase 5

Curated causal relations that act on it:
- STK11 (Serine/threonine-protein kinase STK11) up-regulates the activity of PRMT5 by phosphorylation at Thr144 (VLTNHIHtGHHSSMF), Thr139 (TNLARVLtNHIHTGH).
  Evidence (PMID 30289978; in vitro): We found that PRMT5 is a bona fade substrate for LKB1. We identified T132, 139 and 144 residues, located in the TIM-Barrel domain of PRMT5, as target sites for LKB1 phosphorylation. The point mutation of PRMT5 T139/144 to A139/144 drastically decreased its methyltransferase activity, due probably to the loss of its interaction with regulatory proteins such as MEP50, pICln and RiOK1.
- JAK2 (Tyrosine-protein kinase JAK2) down-regulates PRMT5 by phosphorylation at Tyr297 (NRPPPNAyELFAKGY).
  Evidence (PMID 21316606; Homo sapiens): Oncogenic jak2 kinases phosphorylate prmt5 in_vivo phosphorylation of prmt5 by jak2v617f greatly impairs its methyltransferase activity
- SRC (Proto-oncogene tyrosine-protein kinase Src) down-regulates the activity of PRMT5 by phosphorylation at Tyr324 (DNLESQTyEVFEKDP).
  Evidence (PMID 32759981; Homo sapiens, HEK-293T cell): Here, we demonstrate that PRMT5 is phosphorylated at residue Y324 by Src kinase, a negative regulator of its activity.